HADHB, hydroxyacyl-CoA dehydrogenase/3-ketoacyl-CoA thiolase/enoyl-CoA hydratase (trifunctional protein), beta subunit (Homo sapiens)

Lipid-related gene in the LIPID MAPS Proteome Database (LMP001640). Gene ID 3032. UniProt P55084.

Synonyms: ECHB; MTPB; TP-BETA
Map Location: 2p23
EC Number: 2.3.1.16
Summary: This gene encodes the beta subunit of the mitochondrial trifunctional protein, which catalyzes the last three steps of mitochondrial beta-oxidation of long chain fatty acids. The mitochondrial membrane-bound heterocomplex is composed of four alpha and four beta subunits, with the beta subunit catalyzing the 3-ketoacyl-CoA thiolase activity. The encoded protein can also bind RNA and decreases the stability of some mRNAs. The genes of the alpha and beta subunits of the mitochondrial trifunctional protein are located adjacent to each other in the human genome in a head-to-head orientation. Mutations in this gene result in trifunctional protein deficiency. Alternatively spliced transcript variants encoding different isoforms have been described. [provided by RefSeq, Jul 2013]
Catalytic Activity: Acyl-CoA + acetyl-CoA = CoA + 3-oxoacyl-CoA.
Disease: Trifunctional protein deficiency (TFP deficiency) [MIM
Pathway: Lipid metabolism; fatty acid beta-oxidation.
Similarity: Belongs to the thiolase family.
Subcellular Location: Mitochondrion . Mitochondrion inner membrane . Mitochondrion outer membrane . Endoplasmic reticulum .
Subunit: Octamer of 4 alpha (HADHA) and 4 beta (HADHB) subunits. Interacts with RSAD2/viperin. {ECO
BioCyc pathways: ketogenesis; ketolysis
Reactome pathways: Acyl chain remodeling of CL
GO function: 3-hydroxyacyl-CoA dehydrogenase activity (TAS); acetyl-CoA C-acyltransferase activity (TAS); enoyl-CoA hydratase activity (TAS); fatty-acyl-CoA binding (IEA); long-chain-3-hydroxyacyl-CoA dehydrogenase activity (IEA); long-chain-enoyl-CoA hydratase activity (IEA); NAD binding (IEA); poly(A) RNA binding (IDA)
GO process: cardiolipin acyl-chain remodeling (TAS); cellular lipid metabolic process (TAS); fatty acid beta-oxidation (TAS); glycerophospholipid biosynthetic process (TAS); phospholipid metabolic process (TAS); small molecule metabolic process (TAS)
GO component: endoplasmic reticulum (IDA); extracellular vesicular exosome (IDA); mitochondrial envelope (TAS); mitochondrial fatty acid beta-oxidation multienzyme complex (IEA); mitochondrial inner membrane (IDA); mitochondrial nucleoid (IDA); mitochondrial outer membrane (IDA); mitochondrion (NAS)
Domains: Thiolase; Thiolase, C-terminal; Thiolase, N-terminal; Thiolase, active site; Thiolase, acyl-enzyme intermediate active site; Thiolase, conserved site; Thiolase-like; Thiolase-like, subgroup